Estradiol
Organism: Homo sapiens
Source: CellChatDB complex, pathway

Members (4):
- ESR1, ESR2, GPER1, NR1I2